kukoamine B
organism not stated, Comparative Toxicogenomics Database, MeSH C557784

Interactions in context:
- kukoamine B inhibits the reaction [APP protein binds to APP protein] (PMID 31267354)
